Reaction: L-alanylglycine (MNXM1092540) [side 1] + H(+) (MNXM1) [side 1] + ADP (MNXM40333) [side 1] + phosphate (MNXM9) [side 1] = L-alanylglycine (MNXM1092540) [side 2] + ATP (MNXM3) [side 1] + H2O (WATER) [side 1]
Mass and charge balanced. Transport between compartments.
Compounds:
- L-alanylglycine (MNXM1092540; biggM:alagly)
- H(+) (MNXM1; mnx:PROTON), H, charge 1, SMILES [H+]
- ADP (MNXM40333; chebi:456216), C10H12N5O10P2, charge -3, SMILES NC1=NC=NC2=C1N=CN2[C@@H]1O[C@H](COP(=O)([O-])OP(=O)([O-])[O-])[C@@H](O)[C@H]1O
- phosphate (MNXM9; chebi:43474), HO4P, charge -2, SMILES [H]OP(=O)([O-])[O-]
- ATP (MNXM3; chebi:30616), C10H12N5O13P3, charge -4, SMILES NC1=NC=NC2=C1N=CN2[C@@H]1O[C@H](COP(=O)([O-])OP(=O)([O-])OP(=O)([O-])[O-])[C@@H](O)[C@H]1O
- H2O (WATER; mnx:WATER), H2O, charge 0, SMILES [H]O[H]

The same reaction in each source database:
- BiGG: ADP C10H12N5O10P2 [cytosol] + H+ [cytosol] + Phosphate [cytosol] + L-alanylglycine [cytosol] = ATP C10H12N5O13P3 [cytosol] + H2O H2O [cytosol] + L-alanylglycine [extracellular]

Names: Dipeptide transport via ABC system ala-gly

Source identifiers: BiGG ALAGLYtr
MetaNetX MNXR154534
